A KEGG ortholog group

## Pathways
* Tight junction (map04530)

## Functional classification
* KEGG Orthology (KO) > Brite Hierarchies > Protein families: signaling and cellular processes > GTP-binding proteins
* GTP-binding proteins > Small (monomeric) G-proteins > Ras Family > Rap [OT]

The ortholog described above: Ras-related protein Rap-2C
KEGG ortholog K07839
Symbol: RAP2C

## Genes in model organisms
* Homo sapiens (human): RAP2C
* Mus musculus (house mouse): Gm266, Rap2c
* Rattus norvegicus (rat): Rap2c, Diras3
* Danio rerio (zebrafish): rap2c

## References
* Guo Z et al. Cloning and characterization of the human gene RAP2C, a novel member of Ras family, which activates transcriptional activities of SRE. Mol Biol Rep 34:137-44 (2007) PMID:17447155
